Pathway figure: Predicted FA and TAG biosynthetic pathways in perilla seeds
Paper: Transcriptome analysis and identification of genes associated with ω-3 fatty acid biosynthesis in Perilla frutescens (L.) var. frutescens. Hyun Uk Kim, et al. BMC Genomics. 2016;17:474. PMC4920993, F2
Possible Homo sapiens genes, matched automatically to the figure's text: PC, CP, LPA, DGAT1, DGAT2

Caption: Predicted FA and TAG biosynthetic pathways in perilla seeds. Numbers after the genes (#W) indicate the highest WAF of its expression in developing seeds. Inside of bright green rectangle presents FA biosynthesis and fatty acid export from plastid. Inside of bright red rectangle presents glycerolipids biosynthesis for TAG formation in ER. Yellow circle indicate TAG in oil body. WRI1 transcription factor regulates ɑ-PDH, BCCP, MCMT, KASIII and EAR genes in FA biosynthesis. Red rectangles inside of ER represent acyl-CoA pools and reaction of desaturation by FAD2 and FAD3 in PC, respectively. Acyl-CoA dependent Kennedy pathway is indicated with red arrow. PC-mediated TAG synthesis pathways are indicated with green (by PDAT), blue (by PDCT and CPT) and orange (by LPCAT). Abbreviations: WRI1, wrinkled1; PDHC, plastidial pyruvate dehydrogenase complex; PDH, pyruvate dehydrogenase; DHLAT, dihydrolipoly acyltransferase; LPD, dihydrolipoamide dehydrogenase; ACC, acetyl-CoA carboxylase; CT, carboxyltransferase; BC, biotin carboxylase; BCCP, biotin carboxyl carrier protein; CoA, coenzyme A; ACP, acyl carrier protein; MCMT, malonly-CoA ACP transferase; KAS, ketoacyl-ACP synthase; KAR, 3-ketoacyl-ACP reductase; HAD, 3-hydroxyacyl-ACP dyhydratase; EAR, 2-enoyl-ACP reductase; FAB2, fatty acid biosynthesis2; FATA, acyl-ACP thioesterase A; FATB, acyl-ACP thioesterase B; LACS, long-chain acyl-CoA synthase; FAD2, Δ12 oleic acid desaturase; FAD3, Δ15 (ω-3) linoleic acid desaturase; GPAT9, glycerol 3-phosphate acyltransferase 9; LPAT2, lysophosphatidic acid acyltransferase 2; LPCAT, lysophosphatidylcholine acyltransferase; DGAT, diacylglycerol acyltransferase; PDAT, phospholipid: diacylglycerol acyltransferase; CPT, CDP-choline:DAG cholinephosphotransferase; PDCT, phosphatidylcholinediacylglycerol cholinephosphotransferase; G3P, glycerol-3-phosphate; LPA, lysophosphatidic acid; PA, phosphatidic acid; LPC, lysophosphatidylcholine; PC, phosphatidylcholine; DAG, diacylglycerol; TAG, triacylglycerol; OLN, oleosin
